Reaction class: C1x-C8x:*-*:C8y+C8y-C8y+C8y; N4x-N5x:*-*:C8y+C8y-C8y+C8y
KEGG reaction class RC02628 (atom-type changes at the reaction centre, the different atoms and the matched atoms)

Substrate-product pairs:
- Coenzyme F420 / Reduced coenzyme F420

Reactions:
- Coenzyme F420 + Hydrogen <=> Reduced coenzyme F420 (R03025)
- Reduced coenzyme F420 + NADP+ <=> Coenzyme F420 + NADPH + H+ (R09749)
- 2 Reduced coenzyme F420 + Oxygen <=> 2 Coenzyme F420 + 2 H2O (R10602)
- Reduced coenzyme F420 + 2 Oxidized ferredoxin <=> Coenzyme F420 + 2 Reduced ferredoxin + 2 H+ (R10603)
- Reduced coenzyme F420 + Methanophenazine <=> Coenzyme F420 + Dihydromethanophenazine (R11874)

Pathways:
- Methane metabolism (rn00680)
- Metabolic pathways (rn01100)
- Microbial metabolism in diverse environments (rn01120)

Orthologs:
- coenzyme F420 hydrogenase subunit alpha [EC:1.12.98.1] (K00440)
- coenzyme F420 hydrogenase subunit beta [EC:1.12.98.1] (K00441)
- coenzyme F420 hydrogenase subunit delta (K00442)
- coenzyme F420 hydrogenase subunit gamma [EC:1.12.98.1] (K00443)
